Isoleucine catabolism
Signed pathway graph from Reactome. Organism: Homo sapiens.

- DPN activates or gives rise to (+) H+; 2-Methylacetoacetyl-CoA; NADH
- 2-Methylbutyryl-CoA activates or gives rise to (+) FADH2; Tiglyl-CoA
- 2-Oxoglutarate activates or gives rise to (+) 2-Oxo-3-methylvalerate; L-Glutamate
- CoA activates or gives rise to (+) Acetyl-CoA; Propionyl-CoA
- FAD activates or gives rise to (+) FADH2; Tiglyl-CoA
- L-Isoleucine activates or gives rise to (+) 2-Oxo-3-methylvalerate; L-Glutamate
- 2-methyl branched chain acyl-CoA dehydrogenase, holoenzyme activates or gives rise to (+) Tiglyl-CoA
- Tiglyl-CoA activates or gives rise to (+) (S)-3-Hydroxy-2-methylbutyryl-CoA
- H2O activates or gives rise to (+) (S)-3-Hydroxy-2-methylbutyryl-CoA
- (S)-3-Hydroxy-2-methylbutyryl-CoA activates or gives rise to (+) H+; 2-Methylacetoacetyl-CoA; NADH
- 2-Methylacetoacetyl-CoA activates or gives rise to (+) Acetyl-CoA; Propionyl-CoA
- HSD17B10 activates or gives rise to (+) NADH
- acetyl-CoA acetyltransferase tetramer activates or gives rise to (+) Propionyl-CoA
- branched-chain amino acid aminotransferase, cytosolic, holoenzyme activates or gives rise to (+) L-Glutamate
- branched-chain amino acid aminotransferase, mitochondrial, holoenzyme activates or gives rise to (+) L-Glutamate

Genes (1): HSD17B10